Ravagalimab (USAN/INN)
KEGG drug D11597

[Properties]
  Formula: C6482H10014N1734O2024S42
  Exact mass: 145874.2244
  Mol weight: 145964.08
  Type: Peptide Monoclonal antibody
  Sequence: (Heavy chain) EVQLVESGGG LVKPGGSLRL SCAASGFTFS DYGMNWVRQA PGKGLEWIAY ISSGRGNIYY ADTVKGRFTI SRDNAKNSLY LQMNSLRAED TAVYYCARSW GYFDVWGQGT TVTVSSASTK GPSVFPLAPS SKSTSGGTAA LGCLVKDYFP EPVTVSWNSG ALTSGVHTFP AVLQSSGLYS LSSVVTVPSS SLGTQTYICN VNHKPSNTKV DKKVEPKSCD KTHTCPPCPA PEAAGGPSVF LFPPKPKDQL MISRTPEVTC VVVDVSHEDP EVKFNWYVDG VEVHNAKTKP REEQYNSTYR VVSVLTVLHQ DWLNGKEYKC KVSNKALPAP IEKTISKAKG QPREPQVYTL PPSREEMTKN QVSLTCLVKG FYPSDIAVEW ESNGQPENNY KTTPPVLDSD GSFFLYSKLT VDKSRWQQGN VFSCSVLHEA LHNHYTQKSL SLSPGK (Light chain) DIVMTQSPDS LAVSLGERAT INCKSSQSLL NRGNQKNYLT WFQQKPGQPP KLLIYWASTR ESGVPDRFSG SGSGTDFTLT ISSLQAEDVA VYYCQNDYTY PLTFGQGTKL EIKRTVAAPS VFIFPPSDEQ LKSGTASVVC LLNNFYPREA KVQWKVDNAL QSGNSQESVT EQDSKDSTYS LSSTLTLSKA DYEKHKVYAC EVTHQGLSSP VTKSFNRGEC (Disulfide bridge: H22-H96, H143-H199, H219-L220, H225-H'225, H228-H'228, H260-H320, H366-H424, H'22-H'96, H'143-H'199, H'219-L'220, H'260-H'320, H'366-H'424, L23-L94, L140-L200, L'23-L'94, L'140-L'200)

[Efficacy]
  Anti-inflammatory, Anti-CD40 antibody

[Targets]
  TNFRSF5 (CD40)

[Pathways of the targets]
  Cytokine-cytokine receptor interaction (hsa04060)
  Cell adhesion molecule (CAM) interaction (hsa04514)
  Toll-like receptor signaling pathway (hsa04620)

[Classification]
  Target-based classification of drugs > Signaling molecules and receptors > Cytokine receptors > Tumor necrosis factor receptors > TNFRSF5 (CD40)

[Comment]
  Treatment of inflammatory and autoimmune diseases

[Cross-references]
  CAS: 2050816-56-1
  PubChem: 405226464
